Kinetic measurements of one enzymatic reaction
Mus musculus: Phosphoric monoester hydrolases (EC 3.1.3). Source: Role of inosine 5'-phosphate in activating glucose-bisphosphatase (PMID 6301545).
  forward direction; tissue brain; activated by IMP, Mg2+; pH 7.3, 37 °C; Km(Mannose 1,6-bisphosphate) 3.9e-05 M, concentration(IMP) 5e-05 M, concentration(Mg2+) 0.002 M

Reaction: H2O + Mannose 1,6-bisphosphate <-> Unknown + Phosphate (SABIO-RK)
MetaNetX Reaction: MNXR131575